MNXR172329: acryloyl-CoA reductase (NADH)

Reaction: 3-Buten-2-one + NADH = Unknown + NAD(+)
Not balanced or not checked.
EC numbers: 1.3.1.95 (acryloyl-CoA reductase (NADH))

The same reaction in each source database:
- SABIO-RK 14468: NADH + H+ + 3-Buten-2-one = Unknown + NAD+
